N/A, Neurodegeneration leads to Impairment, Learning and memory
Key event relationship 1069, AOP-Wiki
Upstream event: N/A, Neurodegeneration
Downstream event: Impairment, Learning and memory

Taxa (evidence): Mus musculus (moderate), Rattus norvegicus (moderate), Homo sapiens (moderate)
Life stages: Old Age (moderate)
Sex: Unspecific (moderate)

Part of:
- Chronic binding of antagonist to N-methyl-D-aspartate receptors (NMDARs) during brain development leads to neurodegeneration with impairment in learning and memory in aging (AOP 12)
- Activation of MEK-ERK1/2 leads to deficits in learning and cognition via ROS and apoptosis (AOP 500)

Description:
Animal models of neurodegenerative diseases, in particular Alzheimer's disease, contributed to the elucidation of the link between amyloid protein and tau hyperphosphorylation and cognitive deficits. Bilateral injections of amyloid-b peptide in the frontal cortex of rats leads to progressive decline in memory and neurodegeneration in hippocampus (for review see Eslamizade et al., 2016). Recent findings have shown that soluble forms of Ab rather than insoluble forms (fibrils and plaques) are associated with memory impairment in early stages of Alzheimer's disease (for review see Salgado-Puga and Pena-Ortega, 2015). Several lines of evidence suggest that the small oligomeric forms of Ab and tau may act synergistically to promote synaptic dysfunction in Alzheimer's disease (for review see Guerrerro-Minoz et al., 2015). Some reports proposed the concept of imbalance between production and clearance of Ab42 and related Ab peptides, as an initiating factor inducing hyperphosphorylation of tau and leading to neuritic dystrophy and synaptic dysfunction (for review see Selkoe and Hardy, 2016). Recent trials of three different antibodies against amyloid peptides have suggested a slowing of cognitive decline in post hoc analyses of mild Alzheimer subjects (for review see Selkoe and Hardy, 2016). Therefore cognitive deficits may be related to the level and extent of classical Alzheimer pathology landmarks, but it is also influenced by neurodegeneration (for review see Braskie and Thompson, 2013). Indeed decreased hippocampal volume due to widespread neurodegeneration and visualized by neuroimaging appears to be a significant predictor of memory decline (for review see Braskie and Thompson, 2016).

Evidence collection:
This KER was identified as part of an Environmental Protection Agency effort to represent putative AOPs from peer-reviewed literature which were heretofore unrepresented in the AOP-Wiki. The KER is referenced in publications which were cited in the originating work for the putative AOP "Activation of MEK-ERK1/2 leads to deficits in learning and cognition via ROS and apoptosis", Katherine von Stackelberg & Elizabeth Guzy & Tian Chu & Birgit Claus Henn, 2015. Exposure to Mixtures of Metals and Neurodevelopmental Outcomes: A Multidisciplinary Review Using an Adverse Outcome Pathway Framework, Risk Analysis, John Wiley & Sons, vol. 35(6), pages 971-1016, June.
This evidence was assembled from a literature search relying on standard search engines such as PubMed, Web of Science, Google Scholar, Environmental Index, Scopus, Toxline, and Toxnet and the search strategy included terms related to metal mixtures, individual metals (e.g., arsenic, lead, manganese, and cadmium), neurodevelopmental health outcomes, and associated Medical Subject Headings (MeSH) terms.
In July 2023 updates were made to the then empty Taxonomic, Sex, and Life Stage Applicability fields and in the Empirical Evidence field with the addition of Wozniak et al., (2004), Allison et al., (2021), and Huang et al., (2012) studies.

Biological plausibility:
It is well accepted that impairment of cell function or cell loss in hippocampus will interfere with memory processes, since the hippocampus plays a key role in memory (Barker and Warburton, 2011). In Alzheimer's disease, hippocampus and entorhinal cortex are affected early in the disease process and cognitive deficit is correlated with brain atrophy (for review Braskie and Thompson, 2013).

Empirical evidence:
Include consideration of temporal concordance here
Pre-natal and post-natal Pb exposure affects the hippocampus and the frontal cortex (Schneider et al., 2012). Rats exposed to Pb exhibit microglial activation, and upregulation of the level of IL-1b, TNF-a and iNOS, and these pro-inflammatory factors may cause hippocampal neuronal injury as well as Long Term Potentiation (LTP) deficits, These results suggest a direct link between Pb-induced neuroinflammation, neurodegeneration in hippocampus, and memory deficit (Liu et al., 2012). These effects are reversed by minocycline, an antibiotic which decreases microglial activation, strengthening the link between neuroinflammation, neurodegeneration and memory impairment. In epidemiological studies of adults, cumulative lifetime exposure to Pb has been associated with accelerated declines in cognition (Bakulski et al., 2012). In a study aiming at determining whether serum trace metals are related to abnormal cognition in Alzheimer's disease, it was found that serum Pb levels were significantly negatively correlated with verbal memory scores (Park et al., 2014). Cognitive impaiment was observed in mice exposed to Pb as infants but not as adults, suggesting that a window of vulnerability to Pb neurotoxicity can influence Alzheimer pathogenesis and cognitive decline in old age (Bihaqui et al., 2014). Human Tg-SWDI APP transgenic mice, which over-express amyloid plaques at age of 2-3 months, received oral gavage of 50 mg/kg of Pb once daily for 6 weeks. They showed a significant increase of Abeta in the CSF, brain cortex and hippocampus associated to impaired spatial learning ability, suggesting that Pb facilitates Abeta fibril formation and participate in deposition of amyloid plaques (Gu et al., 2012),
Wozniak et al., (2004) demonstrated that exposure of infant mice to EtOH on a single postnatal day (P7) induced extensive apoptotic neurodegeneration in the developing brain, and subsequent spatial learning and memory impairments that are very severe at P30, less severe if testing is first performed at P75, and minimal in later adulthood. In adulthood, working memory performance was also subtly compromised in EtOH-treated mice in a gender-dependent fashion, with the male EtOH mice being functionally impaired.
Allison et al., (2021) demonstrated that the deleterious effects of AD-related pathophysiology (i.e., higher levels of CSF ptau181/Aβ42) on verbal learning and memory performance depend on the degree of global atrophy present. More specifically, individuals with a greater degree of global atrophy evidenced similar rates of decline regardless of the degree of AD pathophysiology present. In contrast, in individuals with larger global brain volumes, the presence of preclinical Alzheimer's disease was associated with steeper declines in verbal learning and memory. These findings suggest that the presence of AD biomarkers, global atrophy, or both global atrophy and AD biomarkers are all associated with greater verbal learning and memory decline in a sample of late middle-aged adults.
Huang et al., (2012) findings indicated that exposure of P7 rats to ketamine leads to accelerated widespread neurodegeneration in the hippocampus. Suppression of p-PKCγ and p-ERK might be involved in neurologic damage, and this neurodegeneration could cause subsequent spatial learning abnormalities in adulthood.

Uncertainties and inconsistencies:
There are some inconsistencies regarding the time of exposure. Some papers clearly show that early Pb exposure increases amyloid and tau pathology and cognitive decline in aging. But few studies have addressed this complex question by using an ad hoc experimental design. Other studies have descibed the effects of lifetime or long-term exposure on cognitive functions but without a precise desciption of exposure onset and duration.

Quantitative understanding:
Is it known how much change in the first event is needed to impact the second? Are there known modulators of the response-response relationships? Are there models or extrapolation approaches that help describe those relationships?
Endpoints relevant for KEup Neurodegeneration in hippocampus and cortex | Endpoints relevant for KEdown Impairment of learning and memory | Model and treatments | Reference
| | |
0.5 -1x increase in amyloid peptides accumulation if early postnatal exposure | Decrease in cognitive functions (Morris water maze, Y maze testing for spatial memory and memory, a hippocampus -dependent task) | Mice exposed to Pb 0.2% in drinking water from PND 1 to 20 or from PND 1-20 and from 7-9 months of age | Bihaqui et al., 2014
About 5x increase of neuronal death in hippocampus Return to control levels in vivo and in vitro after minocycline treatment | Long Term Potentiation (LTP) was lost in Pb-treated rats and restores upon minocycline treatment | Rats exposed to Pb (100 ppm) from 24 to 80 days of age | Liu et al., 2012
About 2x more Abeta1-40 and of Abeta1-42 in CSF, cortex and hippocampus and 2x more amyloid plaque load than control Pb co-localized with amyloid plaques. | Impaired spatial learning ability (Morris maze) | Human Tg-SWDI APP mice received by oral gavage 50mg/kg Pb once daily for 6 weeks. Pb level in brain 60 microg/dL (similar level than those found in children, Gu et al., 2011) | Gu et al., 2012

References:
Allison, Samantha L., et al. "Neurodegeneration, Alzheimer's disease biomarkers, and longitudinal verbal learning and memory performance in late middle age." Neurobiology of aging 102 (2021): 151-160.
Bakulski KM, Park SK, Weisskopf MG, Tucker KL, Sparrow D, Spiro A, 3rd, et al. 2014. Lead exposure, B vitamins, and plasma homocysteine in men 55 years of age and older: the VA normative aging study. Environ Health Perspect 122(10): 1066-1074.
Barker GR, Warburton EC. 2011. When is the hippocampus involved in recognition memory? J Neurosci 31(29): 10721-10731.
Bihaqi SW, Bahmani A, Subaiea GM, Zawia NH. 2014. Infantile exposure to lead and late-age cognitive decline: relevance to AD. Alzheimer's & dementia : the journal of the Alzheimer's Association 10(2): 187-195.
Braskie MN, Thompson PM. 2013. Understanding cognitive deficits in Alzheimer's disease based on neuroimaging findings. Trends in cognitive sciences 17(10): 510-516.
Eslamizade MJ, Madjd Z, Rasoolijazi H, Saffarzadeh F, Pirhajati V, Aligholi H, et al. 2016. Impaired Memory and Evidence of Histopathology in CA1 Pyramidal Neurons through Injection of Abeta1-42 Peptides into the Frontal Cortices of Rat. Basic and clinical neuroscience 7(1): 31-41.
Gu H, Robison G, Hong L, Barrea R, Wei X, Farlow MR, et al. 2012. Increased beta-amyloid deposition in Tg-SWDI transgenic mouse brain following in vivo lead exposure. Toxicol Lett 213(2): 211-219.
Gu H, Wei X, Monnot AD, Fontanilla CV, Behl M, Farlow MR, et al. 2011. Lead exposure increases levels of beta-amyloid in the brain and CSF and inhibits LRP1 expression in APP transgenic mice. Neurosci Lett 490(1): 16-20.
Guerrero-Munoz MJ, Gerson J, Castillo-Carranza DL. 2015. Tau Oligomers: The Toxic Player at Synapses in Alzheimer's Disease. Frontiers in cellular neuroscience 9: 464.
Huang, Lining, et al. "Ketamine potentiates hippocampal neurodegeneration and persistent learning and memory impairment through the PKCγ–ERK signaling pathway in the developing brain." Brain research 1476 (2012): 164-171.
Liu MC, Liu XQ, Wang W, Shen XF, Che HL, Guo YY, et al. 2012. Involvement of microglia activation in the lead induced long-term potentiation impairment. PLoS One 7(8): e43924.
Park JH, Lee DW, Park KS, Joung H. 2014. Serum trace metal levels in Alzheimer's disease and normal control groups. American journal of Alzheimer's disease and other dementias 29(1): 76-83.
Salgado-Puga K, Pena-Ortega F. 2015. Cellular and network mechanisms underlying memory impairment induced by amyloid beta protein. Protein and peptide letters 22(4): 303-321.
Schneider JS, Anderson DW, Talsania K, Mettil W, Vadigepalli R. 2012. Effects of developmental lead exposure on the hippocampal transcriptome: influences of sex, developmental period, and lead exposure level. Toxicol Sci 129(1): 108-125.
Selkoe DJ, Hardy J. 2016. The amyloid hypothesis of Alzheimer's disease at 25 years. EMBO molecular medicine 8(6): 595-608.
Wozniak, David F., et al. "Apoptotic neurodegeneration induced by ethanol in neonatal mice is associated with profound learning/memory deficits in juveniles followed by progressive functional recovery in adults." Neurobiology of disease 17.3 (2004): 403-414.